2 L-tyrosinal = 4-{[(2S,5S)-5-[(4-hydroxyphenyl)methyl]-2,5-dihydropyrazin-2-yl]methyl}phenol + 2 H2O + H(+)
Rhea reaction RHEA:62924

Participants:
- 2 x L-tyrosinal [L-tyrosinal(1+)]: CHEBI:141668; formula C9H12NO2, charge 1; SMILES [NH3+][C@H](C=O)Cc1ccc(O)cc1
- 4-{[(2S,5S)-5-[(4-hydroxyphenyl)methyl]-2,5-dihydropyrazin-2-yl]methyl}phenol [4-{[(2S,5S)-5-[(4-hydroxyphenyl)methyl]-2,5-dihydropyrazin-2-yl]methyl}phenol(1+)]: CHEBI:145881; formula C18H19N2O2, charge 1; SMILES Oc1ccc(C[C@H]2C=[NH+][C@@H](Cc3ccc(O)cc3)C=N2)cc1
- H(+) [hydron]: CHEBI:15378; formula H, charge 1; SMILES [H+]
- 2 x H2O [water]: CHEBI:15377; formula H2O, charge 0; SMILES O
Reaction SMILES (left to right): [NH3+][C@H](C=O)CC1=CC=C(O)C=C1.[NH3+][C@H](C=O)CC1=CC=C(O)C=C1>>OC1=CC=C(C[C@H]2C=[NH+][C@@H](CC3=CC=C(O)C=C3)C=N2)C=C1.[H]O[H].[H]O[H].[H+]
Status: approved, chemically balanced.

Literature: PMID:27690412
